MNXR198524: phosphoethanolamine N-methyltransferase

Reaction: S-adenosyl-L-homocysteine (MNXM1102167) + N-methylethanolamine phosphate (MNXM1491) + H(+) (MNXM1) = (S)-S-adenosyl-L-methionine (MNXM1363766) + phosphoethanolamine (MNXM187)
Mass and charge balanced.
Compounds:
- S-adenosyl-L-homocysteine (MNXM1102167; chebi:57856), C14H20N6O5S, charge 0, SMILES NC1=NC=NC2=C1N=CN2[C@@H]1O[C@H](CSCC[C@H]([NH3+])C(=O)[O-])[C@@H](O)[C@H]1O
- N-methylethanolamine phosphate (MNXM1491; chebi:57781), C3H9NO4P, charge -1, SMILES C[NH2+]CCOP(=O)([O-])[O-]
- H(+) (MNXM1; mnx:PROTON), H, charge 1, SMILES [H+]
- (S)-S-adenosyl-L-methionine (MNXM1363766; chebi:142094), C15H23N6O5S, charge 1, SMILES C[S@@+](CC[C@H]([NH3+])C(=O)[O-])C[C@H]1O[C@@H](N2C=NC3=C2N=CN=C3N)[C@H](O)[C@@H]1O
- phosphoethanolamine (MNXM187; chebi:58190), C2H7NO4P, charge -1, SMILES [NH3+]CCOP(=O)([O-])[O-]
EC numbers: 2.1.1.103 (phosphoethanolamine N-methyltransferase)

The same reaction in each source database:
- SABIO-RK 2059: S-Adenosyl-L-methionine + Ethanolamine phosphate = S-Adenosyl-L-homocysteine + N-Methylethanolamine phosphate
